Pathway figure: MiR-202-5p-mediated SF1 regulation of the canonical TGFB signaling pathway in GCs
Paper: Transactivation of miR-202-5p by Steroidogenic Factor 1 (SF1) Induces Apoptosis in Goat Granulosa Cells by Targeting TGFβR2. Qiang Ding, et al. Cells. 2020 Feb;9(2):445. PMC7072820, F7
Automatic matches of the figure's words to Homo sapiens gene names (unchecked): TGFBR1, TGFBR2, SMAD3, SMAD4, SMAD2, SF1, CYP19A1

Caption: Schematic of miR-202-5p-mediated SF1 regulation of the canonical TGF-β signaling pathway in GCs.
